Organism: Roseovarius nubinhibens ISM
Source: RegPrecise 3
Regulator type: RNA regulatory element
Size: 1 genes in 1 operons
Method: comparative genomics reconstruction; positions are relative to the first gene's start codon

Regulated operons:
- metK. Element: ATCCCCGTCACAACG... at -90 (score 53.2). Genes: metK (ISM_00720): S-adenosylmethionine synthetase (EC 2.5.1.6).

Regulon: SAM-SAH regulon
Biological process: Methionine metabolism
Effector: S-adenosylmethionine; S-adenosylhomocysteine
Regulator family: RF01727
Regulog: SAM-SAH - Rhodobacterales
